MNXR206756: reaction in the MetaNetX namespace

Reaction: 18E-20-oxo-20-CoA-LTE4 + 5 H(+) + H2O2 = O2 + CoA-20-COOH-LTE4
Mass and charge balanced.
Compounds:
- 18E-20-oxo-20-CoA-LTE4 (MNXM1560431; vmhM:CE6191), C44H62N8O22P3S2, charge -5, SMILES CC(C)(COP(=O)(O)OP(=O)(O)OC[C@H]1O[C@@H](N2C=NC3=C(N)N=CN=C32)[C@@H](O)[C@H]1OP(=O)([O-])O)C(O)C([O-])=NCCC([O-])=NCCSC(=O)/C=C/CC/C=C\C/C=C\C=C\C=C\[C@@H](SC[C@@H](N)C(=O)[O-])[C@@H](O)CCCC(=O)[O-]
- H(+) (MNXM1; mnx:PROTON), H, charge 1, SMILES [H+]
- H2O2 (MNXM732620; chebi:16240), H2O2, charge 0, SMILES [H]OO[H]
- O2 (MNXM735438; chebi:15379), O2, charge 0, SMILES O=O
- CoA-20-COOH-LTE4 (MNXM736785; hmdb:HMDB0012913), C44H69N8O22P3S2, charge 0, SMILES CC(C)(COP(=O)(O)OP(=O)(O)OCC1OC(N2C=NC3=C2N=CN=C3N)C(O)C1OP(=O)(O)O)C(O)C(=O)NCCC(=O)NCCSC(=O)CCCCC=CCC=CC=CC=CC(SCC(N)C(=O)O)C(O)CCCC(=O)O

The same reaction in each source database:
- VMH RE3576X: O2 + CoA-20-COOH-LTE4 => Hydrogen peroxide + 18E-20-oxo-20-CoA-LTE4
